noble_noble_1984 (CellML model)

cardiac electrophysiology Sinoatrial Node sinoatrial node
This model has been curated by Penny Noble of Oxford University and is known to run in PCEnv and COR and reproduce the results published in the paper it is based on.
This file is a CellML description of the model described in the paper "A Model of Sino-Atrial Node Electrical Activity Based on a Modification of the DiFrancesco-Noble (1984) Equations" by D. Noble and S.J. Noble

Component membrane
  values: V = -60 millivolt, R = 8314.47 joule per kilomole kelvin, T = 310 kelvin, F = 96485.3 coulomb per mole, C = 0.006 microF
  RTONF = R * T / F
  V_prim = (-(i_f + i_K + i_K1 + i_Na_b + i_Ca_b + i_p + i_NaCa + i_Na + i_si)) / C
  d(V)/dtime = V_prim
Component hyperpolarising_activated_current
  values: g_f_Na = 6 microS, g_f_K = 6 microS, Km_f = 45 millimolar
  E_Na = RTONF * ln(Nao / Nai)
  E_K = RTONF * ln(Kc / Ki)
  i_fNa = y * Kc / (Kc + Km_f) * g_f_Na * (V - E_Na)
  i_fK = y * Kc / (Kc + Km_f) * g_f_K * (V - E_K)
  i_f = i_fNa + i_fK
Component hyperpolarising_activated_current_y_gate
  values: y = 0.007, delta_y = 1e-05 millivolt, speed_y = 2
  E0_y = V + 52
  alpha_y = 0.05 * exp((-0.067) * E0_y)
  beta_y = {2.5 if abs(E0_y) < delta_y; otherwise E0_y / (1 - 1 * exp((-0.2) * E0_y))}
  d(y)/dtime = speed_y * (alpha_y * (1 - y) - beta_y * y)
Component time_dependent_potassium_current
  values: i_K_max = 20 nanoA
  I_K = i_K_max * (Ki - Kc * exp((-V) / RTONF)) / 140
  i_K = x * I_K
Component time_dependent_potassium_current_x_gate
  values: x = 0.54, delta_x = 0.0001 millivolt
  E0_x = V + 22
  alpha_x = {2.5 if abs(E0_x) < delta_x; otherwise 0.5 * E0_x / (1 - exp((-E0_x) / 5))}
  beta_x = {2.5 if abs(E0_x) < delta_x; otherwise 0.178 * E0_x / (exp(E0_x / 15) - 1)}
  d(x)/dtime = alpha_x * (1 - x) - beta_x * x
Component time_independent_potassium_current
  values: g_K1 = 0.75 microS, Km_K1 = 10 millimolar
  i_K1 = g_K1 * Kc / (Kc + Km_K1) * (V - E_K) / (1 + exp((V + 10 - E_K) * 2 / RTONF))
Component sodium_background_current
  values: g_Nab = 0.07 microS
  i_Na_b = g_Nab * (V - E_Na)
Component calcium_background_current
  values: g_Cab = 0.01 microS
  E_Ca = 0.5 * RTONF * ln(Cao / Cai)
  i_Ca_b = g_Cab * (V - E_Ca)
Component sodium_potassium_pump
  values: I_p = 50 nanoA, K_mK = 1 millimolar, K_mNa = 40 millimolar
  i_p = I_p * Kc / (K_mK + Kc) * Nai / (K_mNa + Nai)
Component Na_Ca_exchanger
  values: n_NaCa = 3, K_NaCa = 0.002 nanoA, d_NaCa = 0.0001, gamma = 0.5
  i_NaCa = K_NaCa * (exp(gamma * (n_NaCa - 2) * V / RTONF) * Nai^n_NaCa * Cao - exp((gamma - 1) * (n_NaCa - 2) * V / RTONF) * Nao^n_NaCa * Cai) / ((1 + d_NaCa * (Cai * Nao^n_NaCa + Cao * Nai^n_NaCa)) * (1 + Cai / 0.0069))
Component fast_sodium_current
  values: g_Na = 1.25 microS
  E_mh = RTONF * ln((Nao + 0.12 * Kc) / (Nai + 0.12 * Ki))
  i_Na = g_Na * m^3 * h * (V - E_mh)
Component fast_sodium_current_m_gate
  values: m = 0.076, delta_m = 1e-05 millivolt
  E0_m = V + 41
  alpha_m = {2000 if abs(E0_m) < delta_m; otherwise 200 * E0_m / (1 - exp((-0.1) * E0_m))}
  beta_m = 8000 * exp((-0.056) * (V + 66))
  d(m)/dtime = alpha_m * (1 - m) - beta_m * m
Component fast_sodium_current_h_gate
  values: h = 0.015
  alpha_h = 20 * exp((-0.125) * (V + 75))
  beta_h = 2000 / (320 * exp((-0.1) * (V + 75)) + 1)
  d(h)/dtime = alpha_h * (1 - h) - beta_h * h
Component second_inward_current
  values: P_si = 7.5 nanoA per millimolar
  i_siCa = 4 * P_si * (V - 50) / (RTONF * (1 - exp((-1) * (V - 50) * 2 / RTONF))) * (Cai * exp(100 / RTONF) - Cao * exp((-2) * (V - 50) / RTONF)) * d * f * f2
  i_siK = 0.01 * P_si * (V - 50) / (RTONF * (1 - exp((-1) * (V - 50) / RTONF))) * (Ki * exp(50 / RTONF) - Kc * exp((-1) * (V - 50) / RTONF)) * d * f * f2
  i_siNa = 0.01 * P_si * (V - 50) / (RTONF * (1 - exp((-1) * (V - 50) / RTONF))) * (Nai * exp(50 / RTONF) - Nao * exp((-1) * (V - 50) / RTONF)) * d * f * f2
  i_si = i_siCa + i_siK + i_siNa
Component second_inward_current_d_gate
  values: d = 0.0011, delta_d = 0.0001 millivolt
  E0_d = V + 24 - 5
  alpha_d = {120 if abs(E0_d) < delta_d; otherwise 30 * E0_d / (1 - exp((-1) * E0_d / 4))}
  beta_d = {120 if abs(E0_d) < delta_d; otherwise 12 * E0_d / (exp(E0_d / 10) - 1)}
  d(d)/dtime = alpha_d * (1 - d) - beta_d * d
Component second_inward_current_f_gate
  values: f = 0.785, delta_f = 0.0001 millivolt
  E0_f = V + 34
  alpha_f = {25 if abs(E0_f) < delta_f; otherwise 6.25 * E0_f / (exp(E0_f / 4) - 1)}
  beta_f = 50 / (1 + exp((-1) * (V + 34) / 4))
  d(f)/dtime = alpha_f * (1 - f) - beta_f * f
Component second_inward_current_f2_gate
  values: f2 = 0.785, alpha_f2 = 10 per second, K_mf2 = 0.0005 millimolar
  beta_f2 = Cai * alpha_f2 / K_mf2
  d(f2)/dtime = alpha_f2 - f2 * (alpha_f2 + beta_f2)
Component extracellular_sodium_concentration
  values: Nao = 140 millimolar
Component intracellular_sodium_concentration
  values: Nai = 7.5 millimolar, radius = 0.08 micrometre, length = 0.08 micrometre, V_e_ratio = 0.1
  V_Cell = 3.14159 * radius^2 * length
  Vi = V_Cell * (1 - V_e_ratio)
  d(Nai)/dtime = (-1) * (i_Na + i_Na_b + i_fNa + i_siNa + i_p * 3 + i_NaCa * n_NaCa / (n_NaCa - 2)) / (1 * Vi * F)
Component extracellular_calcium_concentration
  values: Cao = 2 millimolar
Component intracellular_calcium_concentration
  values: Cai = 5.8e-05 millimolar, Ca_up = 1.98 millimolar, Ca_rel = 0.55 millimolar, Ca_up_max = 5 millimolar, K_mCa = 0.002 millimolar, p = 0.785, tau_up = 0.005 second, tau_rep = 0.2 second, tau_rel = 0.01 second, rCa = 2
  i_up = 2 * 1 * Vi * F / (1 * tau_up * Ca_up_max) * Cai * (Ca_up_max - Ca_up)
  i_tr = 2 * 1 * V_rel * F / (1 * tau_rep) * p * (Ca_up - Ca_rel)
  E0_p = V + 34 - (-30)
  alpha_p = 0.625 * E0_p / (exp(E0_p / 4) - 1)
  beta_p = 5 / (1 + exp((-1) * E0_p / 4))
  i_rel = 2 * 1 * V_rel * F / (1 * tau_rel) * Ca_rel * Cai^rCa / (Cai^rCa + K_mCa^rCa)
  d(p)/dtime = alpha_p * (1 - p) - beta_p * p
  d(Ca_up)/dtime = 1 * (i_up - i_tr) / (2 * 1 * V_up * F)
  V_up = Vi * 0.05
  d(Ca_rel)/dtime = 1 * (i_tr - i_rel) / (2 * 1 * V_rel * F)
  V_rel = Vi * 0.02
  d(Cai)/dtime = (-1) * (i_siCa + i_Ca_b - 2 * i_NaCa / (n_NaCa - 2) - i_rel + i_up) / (2 * 1 * Vi * F)
Component extracellular_potassium_concentration
  values: Kc = 3 millimolar, V_e = 0.00016077 micrometre3, Kb = 3 millimolar, pf = 1 per second
  i_mK = i_K1 + i_K + i_fK + i_siK - 2 * i_p
  d(Kc)/dtime = (-pf) * (Kc - Kb) + 1 * i_mK / (1 * V_e * F)
Component intracellular_potassium_concentration
  values: Ki = 140 millimolar
  d(Ki)/dtime = (-1) * i_mK / (1 * Vi * F)